Remote activation of regeneration programs in brain and kidney following heart injury enabled by cebpd Drer
GO-CAM causal activity model. Organism: Danio rerio.
Gene products: cebpd

Activities:
1. activity of cebpd [mutant phenotype: PMID 35513710]
   is causally upstream of or within regulation of cardiac muscle tissue regeneration [mutant phenotype: PMID 35513710]

2. activity of cebpd [mutant phenotype: PMID 35513710]
   is causally upstream of or within neural tissue regeneration [mutant phenotype: PMID 35513710]

3. activity of cebpd [mutant phenotype: PMID 35513710]
   is causally upstream of or within animal organ regeneration [mutant phenotype: PMID 35513710]